Category: glutamate metabotropic
Organism: Homo sapiens
Source: HGNC, functional category of intercellular communication
Parent category: receptor

Members (8):
GRM1, GRM2, GRM3, GRM4, GRM5, GRM6, GRM7, GRM8